MetaCyc pathway: Methanobacterium thermoautotrophicum biosynthetic metabolism

74 reactions in ModelSEED biochemistry, ordered through shared intermediates.

1. rxn00102 | carbonate hydro-lyase (carbon-dioxide-forming) | H+ + H2CO3 <=> H2O + CO2 | EC 4.2.1.1; dG'0 0.8 +/- 0.0 kcal/mol (Group contribution)
2. rxn00103 | formate:NADP+ oxidoreductase | NADP + Formate <=> NADPH + CO2 | EC 1.17.1.10, 1.2.1.43
3. rxn00191 | L-Alanine:2-oxoglutarate aminotransferase | 2-Oxoglutarate + L-Alanine <=> Pyruvate + L-Glutamate | EC 2.6.1.2; dG'0 0.2 +/- 0.2 kcal/mol (openTECR)
4. rxn00147 | ATP:pyruvate,water phosphotransferase | H2O + ATP + Pyruvate <=> Phosphate + AMP + Phosphoenolpyruvate + 2 H+ | EC 2.7.9.2; dG'0 -2.5 +/- 0.0 kcal/mol (openTECR)
5. rxn20508 | phosphate:oxaloacetate carboxy-lyase (phosphorylating) | Phosphoenolpyruvate + H2CO3 => Phosphate + Oxaloacetate | EC 4.1.1.31; dG'0 -8.3 +/- 1.5 kcal/mol (dGPredictor)
6. rxn00248 | (S)-malate:NAD+ oxidoreductase | NAD + L-Malate <=> NADH + Oxaloacetate + H+ | EC 1.1.1.299, 1.1.1.37; dG'0 5.6 +/- 1.1 kcal/mol (openTECR)
7. rxn00260 | L-Aspartate:2-oxoglutarate aminotransferase | 2-Oxoglutarate + L-Aspartate <=> L-Glutamate + Oxaloacetate | EC 2.6.1.1; dG'0 1.1 +/- 0.1 kcal/mol (openTECR)
8. rxn00250 | Pyruvate:carbon-dioxide ligase (ADP-forming) | ATP + Pyruvate + H2CO3 <=> ADP + Phosphate + Oxaloacetate + H+ | EC 6.4.1.1; dG'0 -0.8 +/- 0.7 kcal/mol (openTECR)
9. rxn00285 | Succinate:CoA ligase (ADP-forming) | ATP + CoA + Succinate <=> ADP + Phosphate + Succinyl-CoA | EC 6.2.1.5; dG'0 0.8 +/- 0.0 kcal/mol (openTECR)
10. rxn00459 | 2-phospho-D-glycerate hydro-lyase (phosphoenolpyruvate-forming) | 2-Phospho-D-glycerate <=> H2O + Phosphoenolpyruvate | EC 4.2.1.11; dG'0 -0.8 +/- 0.3 kcal/mol (openTECR)
11. rxn00148 | ATP:pyruvate 2-O-phosphotransferase | ATP + Pyruvate <=> ADP + Phosphoenolpyruvate + H+ | EC 2.7.1.40; dG'0 4.7 +/- 1.1 kcal/mol (openTECR)
12. rxn00690 | Formate:tetrahydrofolate ligase (ADP-forming) | ATP + Formate + Tetrahydrofolate <=> ADP + Phosphate + 10-Formyltetrahydrofolate | EC 6.3.4.3; dG'0 -2.3 +/- 0.0 kcal/mol (openTECR)
13. rxn01211 | 5,10-Methenyltetrahydrofolate 5-hydrolase (decyclizing) | H2O + 5-10-Methenyltetrahydrofolate <=> H+ + 10-Formyltetrahydrofolate | EC 3.5.4.9; dG'0 -0.4 +/- 1.3 kcal/mol (openTECR)
14. rxn00799 | (S)-malate hydro-lyase (fumarate-forming) | L-Malate <=> H2O + Fumarate | EC 4.2.1.2; dG'0 0.9 +/- 0.1 kcal/mol (openTECR)
15. rxn20745 | FRD | Fumarate + Menaquinols <=> Succinate + Menaquinones | EC 1.3.5.4
16. rxn01106 | 2-Phospho-D-glycerate 2,3-phosphomutase | 2-Phospho-D-glycerate <=> 3-Phosphoglycerate | EC 5.4.2.1, 5.4.2.11, 5.4.2.12; dG'0 -1.4 +/- 0.2 kcal/mol (openTECR)
17. rxn01501 | (R)-Mevalonate:NADP+ oxidoreductase (CoA acylating) | 2 NADP + CoA + Mevalonic acid <=> 2 NADPH + 2 H+ + HMG-CoA | EC 1.1.1.34; dG'0 3.8 +/- 0.6 kcal/mol (eQuilibrator)
18. rxn01607 | ATP:(R)-mevalonate 5-phosphotransferase | ATP + Mevalonic acid <=> ADP + H+ + 5-phosphomevalonate | EC 2.7.1.36; dG'0 -2.5 +/- 0.5 kcal/mol (eQuilibrator)
19. rxn02322 | ATP:(R)-5-phosphomevalonate phosphotransferase | ATP + H+ + 5-phosphomevalonate <=> ADP + 5-diphosphomevalonate | EC 2.7.4.2; dG'0 -0.2 +/- 0.2 kcal/mol (openTECR)
20. rxn00829 | ATP:(R)-5-diphosphomevalonate carboxy-lyase (adding ATP; isopentenyl-diphosphate-forming) | ATP + 5-diphosphomevalonate => ADP + Phosphate + CO2 + H+ + Isopentenyldiphosphate | EC 4.1.1.33
21. rxn00830 | Isopentenyl-diphosphate delta3-delta2-isomerase | Isopentenyldiphosphate <=> DMAPP | EC 5.3.3.2; dG'0 -1.2 +/- 0.0 kcal/mol (openTECR)
22. rxn01213 | GPPSYN-RXN | Isopentenyldiphosphate + DMAPP => PPi + Geranyldiphosphate | EC 2.5.1.1
23. rxn01466 | Geranyl-diphosphate:isopentenyl-diphosphate geranyltrans-transferase | Isopentenyldiphosphate + Geranyldiphosphate => PPi + Farnesyldiphosphate | EC 2.5.1.10
24. rxn01486 | trans,trans-Farnesyl-diphosphate:isopentenyl-diphosphate farnesyltranstransferase | Isopentenyldiphosphate + Farnesyldiphosphate => PPi + Geranylgeranyl diphosphate | EC 2.5.1.29
25. rxn17641 | prenyltransferase | Geranylgeranyl diphosphate + DL-Glyceryl 1-phosphate <=> PPi + sn-3-O-(geranylgeranyl)glyceryl 1-phosphate | EC 2.5.1.41
26. rxn17642 | geranylgeranyloxyglycerol phosphate geranylgeranyltransferase | Geranylgeranyl diphosphate + sn-3-O-(geranylgeranyl)glyceryl 1-phosphate <=> PPi + 2,3-Bis-O-(geranylgeranyl)glycerol 1-phosphate | EC 2.5.1.42
27. rxn14345 | CTP:2,3-bis-O-(geranylgeranyl)-sn-glycerol-1-phosphate cytidylyltransferase | CTP + H+ + 2,3-Bis-O-(geranylgeranyl)glycerol 1-phosphate <=> PPi + CDP-2,3-bis-O-(geranylgeranyl)-sn-glycerol | EC 2.7.7.67; dG'0 -3.0 +/- 0.5 kcal/mol (eQuilibrator)
28. rxn25971 | RXN-9996.c | L-Serine + CDP-2,3-bis-O-(geranylgeranyl)-sn-glycerol <=> CMP + H+ + archaetidylserine | EC 2.7.8.38
29. rxn21234 | archaetidylserine decarboxylase | H+ + archaetidylserine => CO2 + archaetidylethanolamine
30. rxn02380 | beta-D-Glucose 6-phosphate ketol-isomerase | beta-D-Glucose 6-phosphate <=> D-fructose-6-phosphate | EC 5.3.1.9; dG'0 0.7 +/- 0.3 kcal/mol (openTECR)
31. rxn02480 | 5,10-Methenyltetrahydromethanopterin 10-hydrolase (decyclizing) | H2O + 5,10-Methenyltetrahydromethanopterin <=> H+ + 5-Formyl-H4MPT | EC 3.5.4.27
32. rxn06696 | hydrogen:N5,N10-methenyltetraydromethanopterin oxidoreductase | 5,10-Methenyltetrahydromethanopterin + H2 <=> H+ + 5,10-Methylenetetrahydromethanopterin | EC 1.12.98.2
33. rxn15545 | sn-Glycerol-1-phosphate:NAD 2-oxidoreductase | NAD + DL-Glyceryl 1-phosphate <=> NADH + H+ + Glycerone-phosphate | EC 1.1.1.261; dG'0 5.6 +/- 1.0 kcal/mol (openTECR)
34. rxn15546 | sn-Glycerol-1-phosphate:NADP 2-oxidoreductase | NADP + DL-Glyceryl 1-phosphate <=> NADPH + H+ + Glycerone-phosphate | EC 1.1.1.261; dG'0 5.9 +/- 0.4 kcal/mol (eQuilibrator)
35. rxn00747 | D-glyceraldehyde-3-phosphate aldose-ketose-isomerase | Glyceraldehyde3-phosphate <=> Glycerone-phosphate | EC 5.3.1.1; dG'0 -1.9 +/- 0.1 kcal/mol (openTECR)
36. rxn15116 | beta-D-fructose-1,6-bisphosphate D-glyceraldehyde-3-phosphate-lyase (glycerone-phosphate-forming) | beta-D-Fructose 1,6-bisphosphate <=> Glycerone-phosphate + Glyceraldehyde3-phosphate | EC 4.1.2.13; dG'0 5.6 +/- 0.5 kcal/mol (openTECR)
37. rxn17211 | glyceraldehyde-3-phosphate dehydrogenase (ferredoxin) | H2O + Glyceraldehyde3-phosphate + 2 Oxidized-ferredoxins <=> 3 H+ + 3-Phosphoglycerate + 2 Reduced-ferredoxins | EC 1.2.7.6
38. rxn16873 | sn-glycerol-1-phosphate:NAD+ oxidoreductase | DL-Glyceryl 1-phosphate + NAD-P-OR-NOP <=> H+ + Glycerone-phosphate + NADH-P-OR-NOP | EC 1.1.1.261
39. rxn17399 | 2-oxoglutarate ferredoxin oxidoreductase | CoA + 2-Oxoglutarate + 2 Oxidized-ferredoxins <=> CO2 + H+ + Succinyl-CoA + 2 Reduced-ferredoxins | EC 1.2.7.3
40. rxn17445 | formylmethanofuran-tetrahydromethanopterin formyltransferase | H+ + H4MPT + Formyl-methanofurans <=> 5-Formyl-H4MPT + Methanofurans | EC 2.3.1.101
41. rxn19729 | formylmethanofuran:(acceptor) oxidoreductase | H2O + Acceptor + Formyl-methanofurans <=> CO2 + 4 H+ + Donor-H2 + Methanofurans | EC 1.2.99.5
42. rxn20192 | methylene-H4MPT reductase | 5-Methyl-H4MPT + Oxidized-Factor-F420 <=> 5,10-Methylenetetrahydromethanopterin + Reduced-Factor-F420 | EC 1.5.98.2, 1.5.99.11
43. rxn20522 | glucose-6-phosphate isomerase | beta-D-Glucose 6-phosphate <=> beta-D-Fructose 6-phosphate | EC 5.3.1.9; dG'0 0.7 +/- 0.3 kcal/mol (openTECR)
44. rxn15952 | ADP:D-fructose-6-phosphate 1-phosphotransferase | ADP + beta-D-Fructose 6-phosphate <=> AMP + H+ + beta-D-Fructose 1,6-bisphosphate | EC 2.7.1.146; dG'0 -5.4 +/- 0.3 kcal/mol (eQuilibrator)
45. rxn33838 | Glucose 6 Phosphate Isomerase | D-glucose-6-phosphate <=> beta-D-Fructose 6-phosphate | EC 5.3.1.9; dG'0 0.7 +/- 0.3 kcal/mol (openTECR)
46. rxn41481 | unnamed reaction | Phosphate + AMP + 2 H+ => H2O + ATP + Pyruvate | EC 2.7.9.2; dG'0 -286.3 +/- 1.5 kcal/mol (dGPredictor)
47. rxn20651 | pyruvate oxidoreductase | CoA + Pyruvate + Oxidized-ferredoxins <=> CO2 + Acetyl-CoA + H+ + Reduced-ferredoxins | EC 1.2.7.1
48. rxn00178 | Acetyl-CoA:acetyl-CoA C-acetyltransferase | 2 Acetyl-CoA <=> CoA + Acetoacetyl-CoA | EC 2.3.1.9; dG'0 5.7 +/- 0.6 kcal/mol (openTECR)
49. rxn01454 | acetyl-CoA:acetoacetyl-CoA C-acetyltransferase (thioester-hydrolysing, carboxymethyl-forming) | H2O + Acetyl-CoA + Acetoacetyl-CoA => CoA + H+ + HMG-CoA | EC 2.3.3.10, 4.1.3.5; dG'0 -6.2 +/- 0.6 kcal/mol (eQuilibrator)
50. rxn42418 | unnamed reaction | 2 Oxidized-ferredoxins + 5-METHYL-THF-GLU-N <=> 2 H+ + METHYLENE-THF-GLU-N + 2 Reduced-ferredoxins | EC 1.5.7.1
51. rxn47599 | unnamed reaction | NADP + METHYLENE-THF-GLU-N <=> NADPH + 5-10-METHENYL-THF-GLU-N | EC 1.5.1.5
52. rxn46254 | unnamed reaction | H2O + 5-10-METHENYL-THF-GLU-N <=> H+ + FORMYL-THF-GLU-N | EC 3.5.4.9
53. rxn43338 | unnamed reaction | CoA => 2 Acetyl-CoA
54. rxn19033 | acetyl-CoA:corrinoid protein O-acetyltransferase | Acetyl-CoA + Corrinoid-Fe-S-proteins <=> CoA + CO + Methylated-corrinoid-Fe-S-Proteins | EC 2.3.1.169
55. rxn17208 | carbon-monoxide dehydrogenase (ferredoxin) | H2O + CO + Oxidized-ferredoxins <=> CO2 + 3 H+ + Reduced-ferredoxins | EC 1.2.7.4
56. rxn44084 | unnamed reaction | CTP + H+ + 2,3-Bis-(O-phytanyl)-sn-glycerol 1-phosphate <=> PPi + CDP-2,3-bis-O-(phytanyl)-sn-glycerol | EC 2.7.7.67; dG'0 -3.0 +/- 0.5 kcal/mol (eQuilibrator)
57. rxn41413 | unnamed reaction | L-Serine + CDP-2,3-bis-O-(phytanyl)-sn-glycerol <=> CMP + H+ + 2,3-O-phytanyl-sn-glycero-1-phosphoserine | EC 2.7.8.38
58. rxn45998 | unnamed reaction | H+ + 2,3-O-phytanyl-sn-glycero-1-phosphoserine => CO2 + 2,3-O-phytanyl-sn-glycero-1-phosphoethanolamine
59. rxn44838 | unnamed reaction | H+ + H4MPT + Formyl-methanofurans <=> Methanofurans | EC 2.3.1.101
60. rxn45744 | unnamed reaction | 16 Oxidized-ferredoxins + 2,3-Bis-(O-phytanyl)-sn-glycerol 1-phosphate <=> 16 H+ + 2,3-Bis-O-(geranylgeranyl)glycerol 1-phosphate + 16 Reduced-ferredoxins
61. rxn46184 | unnamed reaction | H2O + Formyl-methanofurans + 2 Oxidized-ferredoxins <=> CO2 + H+ + Methanofurans + 2 Reduced-ferredoxins | EC 1.2.7.12
62. rxn46348 | unnamed reaction | 8 NAD-P-OR-NOP + 2,3-Bis-(O-phytanyl)-sn-glycerol 1-phosphate <=> 8 H+ + 2,3-Bis-O-(geranylgeranyl)glycerol 1-phosphate + 8 NADH-P-OR-NOP | EC 1.3.1.101
63. rxn46861 | unnamed reaction | ATP + Formate + THF-GLU-N <=> ADP + Phosphate | EC 6.3.4.3
64. rxn47086 | unnamed reaction | NAD + 5-METHYL-THF-GLU-N <=> NADH + H+ + METHYLENE-THF-GLU-N | EC 1.5.1.20
65. rxn47178 | unnamed reaction | ADP + H+ => ATP + Pyruvate | dG'0 -293.0 +/- 1.5 kcal/mol (dGPredictor)
66. rxn45876 | unnamed reaction | CoA + Pyruvate + 2 Oxidized-ferredoxins <=> CO2 + Acetyl-CoA + H+ + 2 Reduced-ferredoxins
67. rxn46111 | unnamed reaction | Acetyl-CoA + 2 H+ + MTAC <=> CoA + CO + Methylated-corrinoid-Fe-S-Proteins | EC 2.3.1.169
68. rxn20191 | METHCOCLTH-RXN.c | Tetrahydrofolate + Methylated-corrinoid-Fe-S-Proteins <=> 5-Methyltetrahydrofolate + Corrinoid-Fe-S-proteins | EC 2.1.1.-
69. rxn04954 | 5-methyltetrahydrofolate:NAD+ oxidoreductase | NAD + 5-Methyltetrahydrofolate <=> NADH + H+ + 5-10-Methylenetetrahydrofolate | EC 1.5.1.20
70. rxn00907 | 5,10-methylenetetrahydrofolate:NADP+ oxidoreductase | NADP + 5-10-Methylenetetrahydrofolate <=> NADPH + 5-10-Methenyltetrahydrofolate | EC 1.5.1.5; dG'0 1.2 +/- 0.0 kcal/mol (openTECR)
71. rxn24034 | 5-methyltetrahydrofolate:ferredoxin oxidoreductase | 5-Methyltetrahydrofolate + 2 Oxidized-ferredoxins <=> 2 H+ + 5-10-Methylenetetrahydrofolate + 2 Reduced-ferredoxins | EC 1.5.7.1
72. rxn40505 | unnamed reaction | H2O + CO + 2 Oxidized-ferredoxins <=> CO2 + 3 H+ + 2 Reduced-ferredoxins | EC 1.2.7.4
73. rxn42894 | unnamed reaction | Methylated-corrinoid-Fe-S-Proteins + THF-GLU-N <=> H+ + MTAC | EC 2.1.1.258
74. rxn45243 | unnamed reaction | H4MPT + Methylated-corrinoid-Fe-S-Proteins <=> H+ + MTAC

Contains: archaetidylserine and archaetidylethanolamine biosynthesis; CDP-archaeol biosynthesis; CO2 fixation into oxaloacetate (anaplerotic); D-sorbitol biosynthesis I; formate assimilation into 5,10-methylenetetrahydrofolate; geranyl diphosphate biosynthesis; geranylgeranyl diphosphate biosynthesis; gluconeogenesis II (Methanobacterium thermoautotrophicum); incomplete reductive TCA cycle; L-alanine biosynthesis II; L-alanine degradation III; L-aspartate biosynthesis; L-aspartate degradation I; L-aspartate degradation II; mevalonate pathway I; reductive acetyl coenzyme A pathway I (homoacetogenic bacteria); reductive acetyl coenzyme A pathway II (autotrophic methanogens); superpathway of geranylgeranyldiphosphate biosynthesis I (via mevalonate); trans, trans-farnesyl diphosphate biosynthesis